YWHAQ
Type: protein
Organism: Homo sapiens
Identifier: P27348
Protein name: 14-3-3 protein theta

Targets:
YWHAQ down-regulates PRKD1 (indirect). PMID 10092600
YWHAQ stabilizes GEM by binding. PMID 14701738
YWHAQ up-regulates MEF2D by binding. PMID 11433030
YWHAQ down-regulates CDKN1B by binding. PMID 12042314
YWHAQ down-regulates the activity of NEFL by binding. PMID 23230147
YWHAQ down-regulates CDC25C by relocalization. PMID 20068082